L-isoleucine biosynthesis in Vibrio parahaemolyticus serotype O3:K6 (strain RIMD 2210633)

Class: Amino-acid biosynthesis

Sub-pathway: L-isoleucine from 2-oxobutanoate
Step 2 of 4: Ketol-acid reductoisomerase (NADP(+)), gene ilvC (VP0035), UniProt Q87TN4, EC 1.1.1.86
  (2R)-2,3-dihydroxy-3-methylbutanoate + NADP(+) = (2S)-2-acetolactate + NADPH + H(+) [RHEA:22068]
  (2R,3R)-2,3-dihydroxy-3-methylpentanoate + NADP(+) = (S)-2-ethyl-2-hydroxy-3-oxobutanoate + NADPH + H(+) [RHEA:13493]
  Cofactors: Mg(2+)
  Function: Involved in the biosynthesis of branched-chain amino acids (BCAA). Catalyzes an alkyl-migration followed by a ketol-acid reduction of (S)-2-acetolactate (S2AL) to yield (R)-2,3-dihydroxy-isovalerate. In the isomerase reaction, S2AL is rearranged via a Mg-dependent methyl migration to produce 3-hydroxy-3-methyl-2-ketobutyrate (HMKB). In the reductase reaction, this 2-ketoacid undergoes a metal-dependent reduction by NADPH to yield (R)-2,3-dihydroxy-isovalerate.
  Evidence for the pathway: by sequence model
Step 3 of 4: Dihydroxy-acid dehydratase, gene ilvD (VP3061), UniProt Q87KB6, EC 4.2.1.9
  (2R)-2,3-dihydroxy-3-methylbutanoate => 3-methyl-2-oxobutanoate + H2O [RHEA:24809]
  (2R,3R)-2,3-dihydroxy-3-methylpentanoate => (S)-3-methyl-2-oxopentanoate + H2O [RHEA:27694]
  Cofactors: [2Fe-2S] cluster, Mg(2+)
  Function: Functions in the biosynthesis of branched-chain amino acids. Catalyzes the dehydration of (2R,3R)-2,3-dihydroxy-3-methylpentanoate (2,3-dihydroxy-3-methylvalerate) into 2-oxo-3-methylpentanoate (2-oxo-3-methylvalerate) and of (2R)-2,3-dihydroxy-3-methylbutanoate (2,3-dihydroxyisovalerate) into 2-oxo-3-methylbutanoate (2-oxoisovalerate), the penultimate precursor to L-isoleucine and L-valine, respectively.
  Evidence for the pathway: by sequence model
